Hypoxia and hypoxia-inducible factors (HIFs): master regulators of metastasis
Hypoxia and hypoxia-inducible factors (HIFs): master regulators of metastasis. Xin Lu, et al. Clin Cancer Res. ;16(24):5928-5935. PMC3005023, F1

(A) In the presence of oxygen (O2), PHDs hydroxylate proline residues of HIF-1α, a reaction that can be inhibited by iron chelation. Hydroxylated HIF-1α interacts with VHL, which is part of an E3 ubiquitin ligase complex that mediates the ubiquitination (Ub) of HIF-1α and targets HIF-1α for degradation in the proteasome. Under hypoxia, HIF-1α is not hydroxylated and is released from VHL-mediated degradation. Stabilized HIF-1 moves into the nucleus, dimerizes with HIF-1β and binds to the hypoxia response element (HRE). By interacting with cofactors such as CBP/p300 and DNA polymerase II, HIF-1 activates transcription of target genes. Binding to CBP/p300 is blocked when HIF-1α is hydroxylated by FIH-1. HIF-1α is additionally regulated by oncogenic pathways (e.g., ERBB2, SRC, ET-1, RAS/MARK pathway, PI3K-Akt-mTOR pathway), mutations of tumor suppressor genes (e.g., PTEN, VHL, SDH and FH), and reactive oxygen species (ROS). HIF-1 target genes related to cancer are categorized into four groups, with representative genes in each group listed. (B) The role of hypoxia responsive genes in different steps of metastasis. 1) The primary response to hypoxia during primary tumor growth is the induction of angiogenesis through VEGFA. HIFs also enhance cancer stem cell self-renewal ability partly through DLK1. Hypoxia activates the expression of SNAIL, TWIST1, TCF3, ZEB1 and ZEB2 to promote epithelial-mesenchymal transition of tumor cells. 2) Tumor cells acquire additional motility under hypoxia with increased expression of LOX, MET and AMF. Furthermore, hypoxia promotes invasion through basement membrane (BM) and extracellular matrix (ECM) by upregulating proteases such as CTSD, uPAR and MMPs. Increased production of fibronectin by hypoxia facilitates the establishment of a tumor-specific ECM. 3) Hypoxia facilitates intravasation by increasing the expression of VEGFA, miR-372/373 and MMPs. 4) Circulating tumor cells may acquire the resistance to anoikis by activation of TrkB and repression of integrin α5 (ITGA5), both of which are hypoxia targets. 5) After reaching the secondary vasculature, tumor cells extravasate using hypoxia-induced molecules such as ANGPTL4, MMPs and VEGFA. Hypoxia-dependent induction of CXCR4 and LOX mediates tumor cell homing to secondary organs and formation of pre-metastatic niche, respectively. 6) In the parenchyma of the distant organ, hypoxia response factors such as ANGPTL4, CXCR4, DUSP1, CTGF, OPN, IL6, IL8 and MCP1 facilitate tumor-stromal interactions to foster the formation of overt metastasis in distinct organs.

Automatic matches of the figure's words to Homo sapiens gene names (unchecked): ANGPT1, FGF3, PGF, VEGFA, RBX1, CUL2, HK1, GAPDH, LDHA, PGK1, PKM, PFKL, VHL, EPO, ADM, IGF2, IGFBP1, TGFA, NOTCH1, NOS2, TCF3, TWIST1, LOX, CTSD, MIR372, ZEB2, ZEB1, DLK1, IL6, ANGPTL4, DUSP1, CXCR4
